Koduru2022 - Leuconostoc mesenteroides subsp. mesenteroides ATCC 8293 (BioModels MODEL2311240001): Starch and sucrose metabolism
Organism: Leuconostoc mesenteroides subsp. mesenteroides ATCC 8293
25 reactions and 22 genes.

reaction | equation | compartment | EC | gene rule | PMID
GNGH: 1,4-beta-D-Glucan glucohydrolase | Cellulose + 3 H2O → 4 D-Glucose | cytoplasm | 3.2.1.21 | LEUM_RS04520 or LEUM_RS04395 or LEUM_RS04595 | -
SADGADGT: Sucrose:1,6-alpha-D-glucan 6-alpha-D-glucosyltransferase | D-Glucose + Sucrose ⇌ Dextran + D-Fructose | cytoplasm | 2.4.1.5 | COBRAProtein687 or COBRAProtein687 or LEUM_RS08540 | -
SPADGT: sucrose:phosphate alpha-D-glucosyltransferase | Phosphate + Sucrose ⇌ D-Fructose + D-Glucose 1-phosphate | cytoplasm | 2.4.1.7 | LEUM_RS04380 or LEUM_RS04370 or LEUM_RS02485 or LEUM_RS04035 or gtfA | -
MALP: maltose phosphorylase | Maltose + Phosphate ⇌ beta-D-Glucose 1-phosphate + D-Glucose | cytoplasm | 2.4.1.8 | LEUM_RS04355 or LEUM_RS04860 | -
DG1EP: D-glucose 1-epimerase | D-Glucose ⇌ Beta-D-Glucose | cytoplasm | 5.1.3.3 | LEUM_RS04865 or LEUM_RS06400 or LEUM_RS05745 | -
RXN0-5395 | H2O + 3-B-D-glycosylglucose ⇌ 2 D-Glucose | cytoplasm | - | LEUM_RS02760 or LEUM_RS02295 | -
AMY1: 1,4-alpha-D-Glucan glucanohydrolase | H2O + starch → D-Glucose + starch, structure 2 (1,6-{2, }) | cytoplasm | 3.2.1.1 | LEUM_RS02485 | -
O16G2lu: oligo-1,6-glucosidase (strch2 ->strch3), extracellular | H2O + starch, structure 2 (1,6-{2, }) → D-Glucose + Maltose | cytoplasm | 3.2.1.10 | LEUM_RS04380 or LEUM_RS04370 or LEUM_RS02485 or LEUM_RS04035 or gtfA | -
MALT: alpha-glucosidase | H2O + Maltose → 2 D-Glucose | cytoplasm | 3.2.1.20 | yicI | -
TRE6PH: alpha,alpha-Trehalose-6-phosphate phosphoglucohydrolase | H2O + alpha,alpha'-Trehalose 6-phosphate → D-Glucose 6-phosphate + D-Glucose | cytoplasm | 3.2.1.93 | LEUM_RS04380 or LEUM_RS04370 or LEUM_RS02485 or LEUM_RS04035 or gtfA | -
TREHe: exo alfa-1,4-glucosidase or trehalase | H2O + trehalose → 2 D-Glucose | extracellular | 3.2.1.28 | LEUM_RS02485 | -
MALTe: exo alpha-glucosidase | H2O + Maltose → 2 D-Glucose | extracellular | 3.2.1.20 | LEUM_RS04380 | - Closed in the default model.
STGH: Stachyose galactohydrolase | H2O + Stachyose → D-Galactose + 14 H+ + Raffinose | cytoplasm | - | LEUM_RS04295 | -
RAFH: invertase, cytoplasmic | H2O + Raffinose → D-Fructose + Melibiose | cytoplasm | 3.2.1.26 | LEUM_RS01395 | -
FFSD_2: beta-fructofuranosidase(Kestose) | H2O + Kestose 6 phosphate → D-Fructose + Sucrose 6-phosphate | cytoplasm | 3.2.1.26 | LEUM_RS01395 | -
SUPPSE: sucrose-phosphate phosphatase | H2O + Sucrose 6-phosphate → Phosphate + Sucrose | cytoplasm | 3.1.3.24 | LEUM_RS03470 or LEUM_RS06875 | -
SUCH: sucrase | H2O + Sucrose → D-Fructose + D-Glucose | cytoplasm | 3.2.1.48 | LEUM_RS01395 | -
LEVANSUCRASE | 2 Sucrose → 6 Dihydroxyacetone + D-Glucose | cytoplasm | - | COBRAProtein687 or COBRAProtein687 or COBRAProtein687 | -
ISOMALTULOSE-SYNTHASE-RXN: Sucrose glucosylmutase | Sucrose ⇌ CPD-230 | cytoplasm | - | LEUM_RS04380 or LEUM_RS04370 or LEUM_RS02485 or LEUM_RS04035 or gtfA | -
FFSD: Sucrose 6-phosphate fructohydrolase | H2O + Sucrose 6-phosphate → D-Fructose + D-Glucose 6-phosphate | cytoplasm | 3.2.1.26 | LEUM_RS01395 | -
RXN-12554: N,N'-diacetylchitobiose synthase | H2O + chtn → chtbs | cytoplasm | - | LEUM_RS02760 or LEUM_RS02295 | -
RXN-12220: levan hydrolase | H2O + levan → D-Fructose + Sucrose | cytoplasm | - | LEUM_RS02760 or LEUM_RS02295 | -
RXN-12188: maltodextrinase | H2O + maltodextrins → D-Glucose + Maltose | cytoplasm | - | LEUM_RS02760 or LEUM_RS02295 | -
O16G1lu | H2O + glygn4 → D-Glucose + glygn5 | cytoplasm | - | LEUM_RS04380 or LEUM_RS04370 or LEUM_RS02485 or LEUM_RS04035 or gtfA | -
CBGH | H2O + cellobiose → 2 Beta-D-Glucose | cytoplasm | - | LEUM_RS04520 or LEUM_RS04395 or LEUM_RS04595 | -

Genes: COBRAProtein687, LEUM_RS08540, LEUM_RS04380, LEUM_RS04370, LEUM_RS02485, LEUM_RS04035, gtfA, LEUM_RS04355, LEUM_RS04860, LEUM_RS03470, LEUM_RS06875, LEUM_RS04520, LEUM_RS04395, LEUM_RS04595, LEUM_RS01395, LEUM_RS04865, LEUM_RS06400, LEUM_RS05745, yicI, LEUM_RS04295, LEUM_RS02760, LEUM_RS02295